Category: Other;SIRP
Organism: Homo sapiens
Source: Surfaceome, subclasses

Members (4):
SIRPA, SIRPB1, SIRPB2, SIRPG